Organism: Homo sapiens
Source: CORUM
Cell line: in vitro
Purification: x-ray crystallography
Reference: PMID 22431598

Subunits (2):
- SOS1 (SOS Ras/Rac guanine nucleotide exchange factor 1): Son of sevenless homolog 1
- KRAS (KRas proto-oncogene, GTPase): GTPase KRas

Complex: KRAS-SOS1 complex
SOS1 mediates exchange of KRAS-bound GDP by GTP and thus promotes formation of GTP-bound active RAS.
Functions: Ras protein signal transduction; gene expression
Disease: RAS mutations are frequently observed in cancer, with RAS oncogenes identified in nearly 30% of all malignant tumors. Mutated RAS isoforms (KRAS, NRAS, HRAS) are most commonly associated with solid tumors, such as pancreatic, colorectal, and lung adenocarcinomas, as well as melanoma.
Drugs: Using four different assays (nucleotide exchange; thermal stability; cell GTP-RAS; cell viability), it was shown that sotorasib and adagrasib inhibit the activity of the KRAS-SOS1 complex (PMID: 39283696).
